Compound: Altemicidin
KEGG compound C22997
Also called: (4aR,6S,7R,7aS)-4-Carbamoyl-6-hydroxy-2-methyl-7-[(2-sulamoylacetyl)amino]-4a,5,6,7a-tetrahydro-1H-cyclopenta[c]pyridine-7-carboxylate

Properties:
Formula: C13H20N4O7S
Exact mass: 376.1053
Mol weight: 376.39

Reactions:
L-Isoleucyl-tRNA(Ile) + Altemicidin <=> tRNA(Ile) + (Sulfonamide-N)(L-isoleucyl)altemicidin (R13434, EC 2.3.2.39)

Cross-references:
CAS: 125399-82-8
PubChem: 505028103
